Progesterone
Macaca mulatta, Comparative Toxicogenomics Database, MeSH D011374

Progesterone results in increased expression of protein:
- CDC42, DLG4, RHOA (PMID 22342969)

Progesterone affects the expression of mRNA:
- FN1, ITGA5, ITGB1 (PMID 17962213)

Progesterone affects the expression of protein:
- ITGA5, ITGB1 (PMID 17962213)

Progesterone results in increased expression of mRNA:
- DMBT1 (PMID 15941386)

Interactions in context:
- [Estrogens co-treated with Progesterone] results in decreased expression of AIFM1 mRNA (PMID 18486349)
- [Estrogens co-treated with Progesterone] results in decreased expression of and results in decreased localization of AIFM1 protein (PMID 18486349)
- [Estradiol co-treated with Progesterone] results in increased expression of ARPC2 mRNA (PMID 19687787)
- [Estradiol co-treated with Progesterone] results in increased expression of ARPC3 mRNA (PMID 19687787)
- [Estradiol co-treated with Progesterone] results in increased expression of ARPC5 mRNA (PMID 19687787)
- [Estradiol co-treated with Progesterone] results in increased expression of BAIAP2 mRNA (PMID 19687787)
- Progesterone promotes the reaction [Estrogens results in decreased expression of CASP3 protein] (PMID 18486349)
- [Estradiol co-treated with Progesterone] results in increased expression of CDC42 mRNA (PMID 19687787)
- [Progesterone co-treated with Estradiol] results in increased expression of CDC42 protein (PMID 22342969)
- Progesterone inhibits the reaction [Estradiol results in increased expression of CDH11 mRNA] (PMID 22411564)
- [Estradiol co-treated with Progesterone] results in increased expression of CFL1 mRNA (PMID 19687787)
- [Estradiol co-treated with Progesterone] results in decreased expression of CRH protein (PMID 20833230)
- Progesterone inhibits the reaction [Estradiol results in increased expression of CRHBP mRNA] (PMID 20833230)
- [Estradiol co-treated with Progesterone] results in decreased expression of CRHR1 mRNA (PMID 20833230)
- [Estradiol co-treated with Progesterone] results in decreased expression of CRHR1 protein (PMID 20833230)
- [Estradiol co-treated with Progesterone] results in increased expression of CRHR2 mRNA (PMID 20833230)
- [Progesterone co-treated with Estradiol] results in increased expression of DLG4 protein (PMID 22342969)
- [Progesterone binds to and results in increased activity of PGR protein] which results in increased expression of DMBT1 mRNA (PMID 15941386)
- Progesterone inhibits the reaction [Estradiol results in increased expression of EPHA4 mRNA] (PMID 22411564)
- [Estradiol co-treated with Progesterone] results in increased expression of GABBR1 mRNA (PMID 19833106)
- [Estradiol co-treated with Progesterone] results in increased expression of GABBR2 mRNA (PMID 19833106)
- [Estradiol co-treated with Progesterone] affects the expression of GABRA1 mRNA (PMID 19833106)
- [Estradiol co-treated with Progesterone] affects the expression of GABRA4 mRNA (PMID 19833106)
- [Estradiol co-treated with Progesterone] results in increased expression of GABRA5 mRNA (PMID 19833106)
- [Estradiol co-treated with Progesterone] results in increased expression of GABRB1 mRNA (PMID 19833106)
- [Estradiol co-treated with Progesterone] results in decreased expression of GABRB3 mRNA (PMID 19833106)
- [Estradiol co-treated with Progesterone] results in decreased expression of GABRG2 mRNA (PMID 19833106)
- [Estradiol co-treated with Progesterone] results in decreased expression of GAD1 mRNA (PMID 19833106)
- [Estradiol co-treated with Progesterone] results in increased expression of GAD1 mRNA (PMID 22154832)
- [Estradiol co-treated with Progesterone] results in decreased expression of GAD2 mRNA (PMID 19833106)
- [Estradiol co-treated with Progesterone] results in increased expression of GAD2 mRNA (PMID 22154832)
- [Estradiol co-treated with Progesterone] results in increased expression of GCLC mRNA (PMID 22154832)
- [Estradiol co-treated with Progesterone] results in increased expression of GCLM mRNA (PMID 22154832)
- [Estradiol co-treated with Progesterone] results in increased expression of GLUD2 mRNA (PMID 22154832)
- Progesterone inhibits the reaction [Estradiol results in increased expression of GLUD2 mRNA] (PMID 22154832)
- [Estradiol co-treated with Progesterone] results in increased expression of GLUL mRNA (PMID 22154832)
- [Estradiol co-treated with Progesterone] results in increased expression of GRIA1 mRNA (PMID 22154832)
- [Estradiol co-treated with Progesterone] results in increased expression of GRIA2 mRNA (PMID 22154832)
- [Estradiol co-treated with Progesterone] results in increased expression of GRIA4 mRNA (PMID 22154832)
- [Estradiol co-treated with Progesterone] results in decreased expression of GRIK2 mRNA (PMID 22154832)
- [Estradiol co-treated with Progesterone] results in increased expression of GRIN2A mRNA (PMID 22154832)
- [Estradiol co-treated with Progesterone] results in increased expression of GRM1 mRNA (PMID 22154832)
- [Estradiol co-treated with Progesterone] results in increased expression of GSN mRNA (PMID 19687787)
- Progesterone inhibits the reaction [Estradiol results in increased expression of ITGA8 mRNA] (PMID 22411564)
- [Estradiol co-treated with Progesterone] results in decreased expression of LIMK2 mRNA (PMID 19687787)
- [Estrogens co-treated with Progesterone] results in decreased expression of and results in decreased phosphorylation of and results in decreased activity of MAPK8 protein (PMID 18486349)
- [Estradiol co-treated with Progesterone] results in decreased expression of MYLK mRNA (PMID 19687787)
- Progesterone inhibits the reaction [Estradiol results in increased expression of NCAM1 mRNA] (PMID 22411564)
- Progesterone inhibits the reaction [Estradiol results in increased expression of NLGN3 mRNA] (PMID 22411564)
- Progesterone inhibits the reaction [Estradiol results in increased expression of NRXN3 mRNA] (PMID 22411564)
- [Estradiol co-treated with Progesterone] results in increased expression of PAG mRNA (PMID 22154832)
- [Estradiol co-treated with Progesterone] results in increased expression of PAK1 mRNA (PMID 19687787)
- [Estradiol co-treated with Progesterone] results in increased expression of PFN1 mRNA (PMID 19687787)
- Progesterone binds to and results in increased activity of PGR protein (PMID 15941386)
- [Estradiol co-treated with Progesterone] results in increased expression of PIP5K1B mRNA (PMID 19687787)
- [Estradiol co-treated with Progesterone] affects the reaction [SLC6A4 promoter polymorphism affects the reaction [Citalopram results in increased expression of PRL protein]] (PMID 21843009)
- [Estradiol co-treated with Progesterone] results in increased expression of RAC1 mRNA (PMID 19687787)
- [Estradiol co-treated with Progesterone] results in increased expression of RHOA mRNA (PMID 19687787)
- [Progesterone co-treated with Estradiol] results in increased expression of RHOA protein (PMID 22342969)
- [Estradiol co-treated with Progesterone] results in increased expression of ROCK2 mRNA (PMID 19687787)
- Progesterone inhibits the reaction [Estradiol results in increased expression of SCD2 mRNA] (PMID 22411564)
- [Estradiol co-treated with Progesterone] results in increased expression of SLC17A6 mRNA (PMID 22154832)
- [Estradiol co-treated with Progesterone] results in increased expression of SLC1A2 mRNA (PMID 22154832)
- [Estradiol co-treated with Progesterone] results in increased expression of SLC1A3 mRNA (PMID 22154832)
- [Estradiol co-treated with Progesterone] results in decreased expression of SLC1A4 mRNA (PMID 22154832)
- [Estradiol co-treated with Progesterone] results in decreased expression of SLC23A1 mRNA (PMID 19833106)
- [Estradiol co-treated with Progesterone] results in increased expression of UCN protein (PMID 20833230)
- Progesterone inhibits the reaction [Estradiol results in increased expression of UCN mRNA] (PMID 20833230)
- [Estradiol co-treated with Progesterone] results in increased expression of WASF1 mRNA (PMID 19687787)
- [Estradiol co-treated with Progesterone] results in increased expression of WASL mRNA (PMID 19687787)
